# antilisterial bacteriocin subtilosin biosynthesis transport system ATP-binding protein
KEGG ortholog K27614
Symbol: albC

Functional classification:
  KEGG Orthology (KO) > Brite Hierarchies > Protein families: signaling and cellular processes > Transporters
  Transporters > ABC transporters, prokaryotic type > ABC-2 type and other transporters > Antilisterial bacteriocin subtilosin biosynthesis transporter

Genes in model organisms:
  Bacillus subtilis subsp. subtilis 168: albC

Cross-references:
  COG: COG1131
  TC: 3.A.1

References:
  Stein T et al. Subtilosin production by two Bacillus subtilis subspecies and variance of the sbo-alb cluster. Appl Environ Microbiol 70:2349-53 (2004) doi:10.1128/AEM.70.4.2349-2353.2004
  Zheng G et al. Genes of the sbo-alb locus of Bacillus subtilis are required for production of the antilisterial bacteriocin subtilosin. J Bacteriol 181:7346-55 (1999) doi:10.1128/JB.181.23.7346-7355.1999
